MNXR176733: beta-amylase

Reaction: alpha-maltose (MNXM1106002) = H2O (WATER)
Not balanced or not checked.
Compounds:
- alpha-maltose (MNXM1106002; chebi:18167), C12H22O11, charge 0, SMILES OC[C@H]1O[C@H](O[C@H]2[C@H](O)[C@@H](O)[C@@H](O)O[C@@H]2CO)[C@H](O)[C@@H](O)[C@@H]1O
- H2O (WATER; mnx:WATER), H2O, charge 0, SMILES [H]O[H]
EC numbers: 3.2.1.2 (beta-amylase)

The same reaction in each source database:
- ModelSEED rxn23745 (beta-amylase; 1,4-alpha-D-glucan maltohydrolase; 4-alpha-D-glucan maltohydrolase; RXN-1827.c; amylase, beta-amylase; beta; glycogenase; saccharogen amylase): H2O = alpha-Maltose
- ModelSEED rxn23746 (beta-amylase; 1,4-alpha-D-glucan maltohydrolase; 4-alpha-D-glucan maltohydrolase; RXN-1827.d; amylase, beta-amylase; beta; glycogenase; saccharogen amylase): H2O = alpha-Maltose
- ModelSEED rxn38361 (RXN-1827.n; 1,4-alpha-D-glucan maltohydrolase; 4-alpha-D-glucan maltohydrolase; amylase, beta-amylase; beta; beta-amylase; glycogenase; saccharogen amylase): H2O = alpha-Maltose
